EC 1.1.1.47: glucose 1-dehydrogenase [NAD(P)+] (BRENDA) (part 4 of 8)
Reaction: D-glucose + NAD(P)+ = D-glucono-1,5-lactone + NAD(P)H + H+

KM (continued):
- 175 mM for beta-D-galactose (mutant enzyme T41V, NADP+ as cofactor); Saccharolobus solfataricus [Milburn 2006]
- 18 mM for beta-D-glucose (E96G mutant, coenzyme NADP+); Priestia megaterium [Yamamot 1990]
- 18.9 mM for NADP+ (pH 8.0, 30°C, isoenzyme GlcDH III); Priestia megaterium [Nagao 1992]
- 2.2 mM for beta-D-glucose (pH 9.0, 70°C, coenzyme NADP+); Saccharolobus solfataricus [Giardina 1986]
- 2.23 mM for NAD+ (cosubstrate D-glucose, 70°C, pH not specified in the publication); Saccharolobus solfataricus [Haferkamp 2011b]
- 2.5-3 mM for 1-(3-phenylpropyl)-1,4-dihydropyridine-3-carboxamide (pH and temperature not specified in the publication, mutant enzyme I192T/V306G); Saccharolobus solfataricus [Nowak 2017]
- 2.57 mM for beta-D-glucose (oxidation, forward reaction); Halobacterium salinarum [Bhaumik 1999]
- 2.64 mM for NAD+ (pH and temperature not specified in the publication, mutant enzyme V306G); Saccharolobus solfataricus [Nowak 2017]
- 2.7 mM for beta-D-glucose (E96K mutant, coenzyme NAD+); Priestia megaterium [Yamamot 1990]
- 2.8 mM for beta-D-glucose (pH 7.0, 70°C); Burkholderia cepacia [Inose 2003]
- 20 mM for beta-D-glucose (pH 10, 25°C, coenzyme NAD+); Oncorhynchus mykiss [Shatton 1971]
- 20.4 mM for D-xylose (mutant enzyme T41A, NADP+ as cofactor); Saccharolobus solfataricus [Milburn 2006]
- 200 mM for D-xylose (pH 7.5, 25°C, coenzyme NADP+); Oncorhynchus mykiss [Shatton 1971]
- 2000 mM for D-glucose (pH 8.0, 37°C, mutant DELTAG261); Priestia megaterium [Nishioka 2012]
- 2000 mM for D-glucose (pH 8.0, 37°C, mutant G261A); Priestia megaterium [Nishioka 2012]
- 204 mM for beta-D-galactose (mutant enzyme T41V, NAD+ as cofactor); Saccharolobus solfataricus [Milburn 2006]
- 22 mM for beta-D-galactose (pH 9.0, 70°C, coenzyme NADP+); Saccharolobus solfataricus [Giardina 1986]
- 24.8 mM for beta-D-glucose (mutant enzyme T41A, NAD+ as cofactor); Saccharolobus solfataricus [Milburn 2006]
- 25 mM for 2-deoxy-D-glucose 6-phosphate (pH 10, 25°C, coenzyme NADP+); Oncorhynchus mykiss [Shatton 1971]
- 29.2 mM for D-xylose (mutant enzyme T41A, NAD+ as cofactor); Saccharolobus solfataricus [Milburn 2006]
- 3 mM for D-galactose 6-phosphate (at pH 10.0 and 25°C); Oncorhynchus mykiss [Shatton 1971]
- 3 mM for D-galactose 6-phosphate (pH 10, 25°C, coenzyme NAD+); Oncorhynchus mykiss [Shatton 1971]
- 3.1 mM for D-glucose (pH 6.0, 37°C, wild-tpye); Priestia megaterium [Nishioka 2012]
- 3.2 mM for 6-O-(beta-D-glucopyranosido)-beta-D-glucopyranoside (strain 93-1); Corynebacterium sp. [Kobayashi 1982]
- 3.2 mM for gentiobiose (pH 9.8); Corynebacterium sp. [Kobayashi 1980b]
- 3.3 mM for NAD+ (cosubstrate D-glucose, 80°C, pH not specified in the publication); Saccharolobus solfataricus [Haferkamp 2011b]
- 3.38 mM for beta-D-glucose (pH 9.5, 30°C, coenzyme NAD+); Bos taurus [Campbell 1982]
- 30 mM for NAD+; Oncorhynchus mykiss [Tranulis 1994]
- 33.3 mM for beta-D-glucose (mutant enzyme T41A, NADP+ as cofactor); Saccharolobus solfataricus [Milburn 2006]
- 35 mM for D-glucosamine (pH 6.5); Bacillus subtilis [Ramaley 1983]
- 380 mM for D-glucose (pH 8.0, 37°C, mutant G259A); Priestia megaterium [Nishioka 2012]
- 4 mM for beta-D-glucose (E96K mutant, coenzyme NADP+); Priestia megaterium [Yamamot 1990]
- 4-10 mM for D-glucose (pH 6.0, 37°C, mutant G261A); Priestia megaterium [Nishioka 2012]
- 4.1 mM for 1-(3-phenylpropyl)-1,4-dihydropyridine-3-carboxamide (pH and temperature not specified in the publication, mutant enzyme I192T/V306I); Saccharolobus solfataricus [Nowak 2017]
- 4.2 mM for 2-deoxy-D-glucose (pH 6.5); Bacillus subtilis [Ramaley 1983]
- 4.2 mM for beta-D-glucose; Bacillus sp. (in: Bacteria) [Yokota 1979]
- 4.3 mM for D-glucose (pH 6.0, 37°C, mutant A258F); Priestia megaterium [Nishioka 2012]
- 4.35 mM for 1-phenethyl-1,4-dihydropyridine-3-carboxamide (pH and temperature not specified in the publication, mutant enzyme I192T/V306G); Saccharolobus solfataricus [Nowak 2017]
- 4.5 mM for beta-D-glucose (pH 8.0, 30°C, isoenzyme GlcDH IV, coenzyme NADP+); Priestia megaterium [Nagao 1992]
- 4.5 mM for NAD+ (pH 9.0, 25°C); Priestia megaterium [Pauly 1975]
- 4.59 mM for beta-D-glucose (pH 6.5, 70°C, cosubstrate: NAD+); Saccharolobus solfataricus [Haferkamp 2011a]
- 4.59 mM for D-glucose (cosubstrate NAD+, 70°C, pH not specified in the publication); Saccharolobus solfataricus [Haferkamp 2011b]
- 4.6 mM for beta-D-glucose (pH 8.0, 30°C, isoenzyme GlcDH I, coenzyme NAD+); Priestia megaterium [Nagao 1992]
- 4.6 mM for beta-D-glucose (pH 9.0); Sus scrofa [Carper 1988]
- 4.8 mM for beta-D-glucose (pH 6.5, Km -value decreases with decreasing pH); Bacillus subtilis [Ramaley 1983]
- 40 mM for beta-D-glucose (pH 10, 25°C, coenzyme NADP+); Oncorhynchus mykiss [Shatton 1971]
- 4000 mM for D-galactose (about, pH 10, 25°C, coenzyme NADP+); Oncorhynchus mykiss [Shatton 1971]
- 4000 mM for D-glucose (pH 6.0, 37°C, mutant G261V); Priestia megaterium [Nishioka 2012]
- 4000 mM for D-glucose (pH 8.0, 37°C, mutant G259V); Priestia megaterium [Nishioka 2012]
- 42.9 mM for beta-D-glucose (pH 7.8, 30°C, coenzyme NADP+); Bacillus subtilis [Fujita 1977]
- 44 mM for beta-D-glucose (pH 8.0, 30°C, isoenzyme GlcDH III, coenzyme NAD+); Priestia megaterium [Nagao 1992]
- 47.22 mM for beta-D-glucose (pH 9.5, 30°C, coenzyme NADP+); Bos taurus [Campbell 1982]
- 47.5 mM for beta-D-glucose (pH 9.0, 25°C); Priestia megaterium [Pauly 1975]
- 47.8 mM for 2-deoxy-beta-D-glucose (pH 7.8, 23°C); Bacillus subtilis [Fujita 1977]
- 48 mM for NAD+; Bos taurus [Tranulis 1994]
- 5 mM for beta-D-glucose; Gluconobacter oxydans [Adachi 1982]
- 5 mM for D-galactose 6-phosphate (at pH 10.0 and 25°C); Oncorhynchus mykiss [Shatton 1971]
- 5 mM for D-galactose 6-phosphate (pH 10, 25°C, coenzyme NADP+); Oncorhynchus mykiss [Shatton 1971]
- 5 mM for D-glucose (pH 8.0, 25°C); Gluconobacter oxydans [Adachi 1980]
- 5.1 mM for D-glucose (with NADP+, pH 8.0, 25°C); Lysinibacillus sphaericus [Ding 2010]
- 5.13 mM for 1-(3-phenylpropyl)-1,4-dihydropyridine-3-carboxamide (pH and temperature not specified in the publication, mutant enzyme V306I); Saccharolobus solfataricus [Nowak 2017]
- 5.49 mM for 1-benzyl-3-carbamoylpyridin-1-ium chloride (pH and temperature not specified in the publication, mutant enzyme I192T/V306I); Saccharolobus solfataricus [Nowak 2017]
- 5.5 mM for D-glucose (with NADP+ as cosubstrate,at pH 8.0 and 37°C); Bacillus amyloliquefaciens [Pongtharangkul 2015]
- 5.59 mM for NAD+ (cosubstrate D-glucose, 65°C, pH not specified in the publication); Saccharolobus solfataricus [Haferkamp 2011b]
- 5.6 mM for 6-O-(beta-D-glucopyranosido)-beta-D-glucopyranoside (strain 150-1); Corynebacterium sp. [Kobayashi 1982]
- 5000 mM for D-glucose (pH 8.0, 37°C, mutant G261V); Priestia megaterium [Nishioka 2012]
- 51 mM for D-glucose; Corynebacterium sp. [Kobayashi 1982]
- 51 mM for D-glucose (pH 9.8); Corynebacterium sp. [Kobayashi 1980b]
- 55 mM for beta-D-glucose (Y253C mutant, coenzyme NAD+); Priestia megaterium [Yamamot 1990]
- 55.9 mM for beta-D-glucose (pH 7.8, 30°C); Bacillus subtilis [Fujita 1977]
- 59 mM for beta-D-glucose; Corynebacterium sp. [Kobayashi 1982]
- 59 mM for beta-D-glucose (mutant enzyme T41V, NADP+ as cofactor); Saccharolobus solfataricus [Milburn 2006]
- 6 mM for D-glucose (with NAD+, pH 8.0, 25°C); Lysinibacillus sphaericus [Ding 2010]
- 63 mM for D-glucose (pH 8.0, 37°C, wild-tpye); Priestia megaterium [Nishioka 2012]
- 63 mM for NADP+; Bos taurus [Tranulis 1994]
- 65.8 mM for D-xylose (mutant enzyme T41V, NADP+ as cofactor); Saccharolobus solfataricus [Milburn 2006]
- 68 mM for beta-D-xylose (pH 9.0, 70°C, coenzyme NAD+); Saccharolobus solfataricus [Giardina 1986]
- 7 mM for NAD+ (pH 8.0, 25°C); Priestia megaterium [Hönes 1987]
- 7.07 mM for 1-phenethyl-1,4-dihydropyridine-3-carboxamide (pH and temperature not specified in the publication, mutant enzyme V306I); Saccharolobus solfataricus [Nowak 2017]
- 7.5 mM for D-glucose (apparent value, mutant enzyme E170K, in 50 mM Tris-HCl buffer (pH 8.0), at 25°C); Priestia megaterium [Baik 2005]
- 7.5 mM for NADP+ (pH 8.0, 25°C); Priestia megaterium [Hönes 1987]
- 7.9 mM for beta-D-glucose (pH 8.0, 30°C, isoenzyme GlcDH I, coenzyme NADP+); Priestia megaterium [Nagao 1992]
- 70 mM for beta-D-glucose (pH 9.9, 30°C); Sus scrofa [Thompson 1970]
- 70 mM for D-xylose (pH 10, 25°C, coenzyme NAD+); Oncorhynchus mykiss [Shatton 1971]
- 72.5 mM for beta-D-glucose (mutant enzyme T41V, NAD+ as cofactor); Saccharolobus solfataricus [Milburn 2006]
- 76.3 mM for D-xylose (mutant enzyme T41V, NAD+ as cofactor); Saccharolobus solfataricus [Milburn 2006]
- 8 mM for beta-D-glucose (mutant Q252L, pH 8.0, 25°C); Priestia megaterium [Baik 2003]
- 8 mM for beta-D-glucose (pH 9.0, 70°C, coenzyme NAD+); Saccharolobus solfataricus [Giardina 1986]
- 8 mM for D-glucose (apparent value, mutant enzyme Q252L, in 50 mM Tris-HCl buffer (pH 8.0), at 25°C); Priestia megaterium [Baik 2005]
- 8 mM for xylose (pH 7.0, 70°C); Thermoproteus tenax [Siebers 1997]
- 8.16 mM for 1-phenethyl-1,4-dihydropyridine-3-carboxamide (pH and temperature not specified in the publication, mutant enzyme I192T/V306I); Saccharolobus solfataricus [Nowak 2017]
- 8.5 mM for beta-D-glucose (mutant Q252L/E170K, pH 8.0, 25°C); Priestia megaterium [Baik 2003]
- 8.5 mM for D-glucose (apparent value, mutant enzyme Q252L/E170K, in 50 mM Tris-HCl buffer (pH 8.0), at 25°C); Priestia megaterium [Baik 2005]
- 8.7 mM for beta-D-glucose (E96A mutant, coenzyme NAD+); Priestia megaterium [Yamamot 1990]
- 8.7 mM for beta-D-glucose (pH 8.0, 25°C); Bacillus subtilis [Hilt 1991]
- 8.76 mM for 1-benzyl-3-carbamoylpyridin-1-ium chloride (pH and temperature not specified in the publication, mutant enzyme V306G); Saccharolobus solfataricus [Nowak 2017]
- 80 mM for D-glucose (at pH 7.5 and 25°C); Oncorhynchus mykiss [Shatton 1971]
- 80 mM for D-glucose (pH 7.5, 25°C, coenzyme NADP+); Oncorhynchus mykiss [Shatton 1971]
- 80 mM for D-xylose (pH 7.5, 25°C, coenzyme NAD+); Oncorhynchus mykiss [Shatton 1971]
- 800 mM for D-galactose (about, pH 7.5, 25°C, coenzyme NAD+); Oncorhynchus mykiss [Shatton 1971]
- 81 mM for D-glucose (pH 6.0, 37°C, mutant G259A); Priestia megaterium [Nishioka 2012]
- 85 mM for beta-D-glucose (Y253C mutant, coenzyme NADP+); Priestia megaterium [Yamamot 1990]
- 9 mM for beta-D-glucose (Q252L mutant, coenzyme NAD+); Priestia megaterium [Yamamot 1990]
- 9.2 mM for beta-D-glucose (pH 8.0, 30°C, isoenzyme GlcDH II, coenzyme NAD+); Priestia megaterium [Nagao 1992]
- 9.5 mM for beta-D-glucose (wild type, coenzyme NAD+); Priestia megaterium [Yamamot 1990]
- 9.8 mM for 4-O-(beta-D-glucopyranosido)-beta-D-glucopyranoside (strain 150-1); Corynebacterium sp. [Kobayashi 1982]
- 9.8 mM for beta-D-glucose (pH 8.0, 30°C, isoenzyme GlcDH IV, coenzyme NAD+); Priestia megaterium [Nagao 1992]
- 9.8 mM for D-glucose (pH 8.0, 37°C, mutant A258F); Priestia megaterium [Nishioka 2012]

kcat:
- 0.00008 s-1 for NAD+ (pH and temperature not specified in the publication, mutant enzyme I192T/V306G); Saccharolobus solfataricus [Nowak 2017]
- 0.00023 s-1 for 1-(3-phenylpropyl)-1,4-dihydropyridine-3-carboxamide (pH and temperature not specified in the publication, mutant enzyme V306G); Saccharolobus solfataricus [Nowak 2017]
- 0.00047 s-1 for 1-phenethyl-1,4-dihydropyridine-3-carboxamide (pH and temperature not specified in the publication, mutant enzyme V306G); Saccharolobus solfataricus [Nowak 2017]
- 0.00076 s-1 for 1-(3-phenylpropyl)-1,4-dihydropyridine-3-carboxamide (pH and temperature not specified in the publication, mutant enzyme I192T); Saccharolobus solfataricus [Nowak 2017]
- 0.00078 s-1 for 1-benzyl-3-carbamoylpyridin-1-ium chloride (pH and temperature not specified in the publication, mutant enzyme V306G); Saccharolobus solfataricus [Nowak 2017]
- 0.00089 s-1 for 1-benzyl-3-carbamoylpyridin-1-ium chloride (pH and temperature not specified in the publication, mutant enzyme I192T); Saccharolobus solfataricus [Nowak 2017]
- 0.0009 s-1 for 1-(3-phenylpropyl)-1,4-dihydropyridine-3-carboxamide (pH and temperature not specified in the publication, mutant enzyme V306I); Saccharolobus solfataricus [Nowak 2017]
- 0.00095 s-1 for NAD+ (pH and temperature not specified in the publication, mutant enzyme I192T/V306I); Saccharolobus solfataricus [Nowak 2017]
- 0.00096 s-1 for 1-(3-phenylpropyl)-1,4-dihydropyridine-3-carboxamide (pH and temperature not specified in the publication, wild-type enzyme); Saccharolobus solfataricus [Nowak 2017]
- 0.00126 s-1 for 1-(3-phenylpropyl)-1,4-dihydropyridine-3-carboxamide (pH and temperature not specified in the publication, mutant enzyme I192V); Saccharolobus solfataricus [Nowak 2017]
- 0.00145 s-1 for 1-benzyl-3-carbamoylpyridin-1-ium chloride (pH and temperature not specified in the publication, mutant enzyme V306I); Saccharolobus solfataricus [Nowak 2017]
- 0.0016 s-1 for 1-benzyl-3-carbamoylpyridin-1-ium chloride (pH and temperature not specified in the publication, wild-type enzyme); Saccharolobus solfataricus [Nowak 2017]
- 0.00162 s-1 for NAD+ (pH and temperature not specified in the publication, mutant enzyme V306G); Saccharolobus solfataricus [Nowak 2017]
- 0.00174 s-1 for 1-benzyl-3-carbamoylpyridin-1-ium chloride (pH and temperature not specified in the publication, mutant enzyme I192T/V306G); Saccharolobus solfataricus [Nowak 2017]
- 0.00246 s-1 for 1-benzyl-3-carbamoylpyridin-1-ium chloride (pH and temperature not specified in the publication, mutant enzyme I192V); Saccharolobus solfataricus [Nowak 2017]
- 0.00254 s-1 for 1-phenethyl-1,4-dihydropyridine-3-carboxamide (pH and temperature not specified in the publication, mutant enzyme 0.00184 I192T/V306G); Saccharolobus solfataricus [Nowak 2017]
- 0.00283 s-1 for NAD+ (pH and temperature not specified in the publication, mutant enzyme I192T); Saccharolobus solfataricus [Nowak 2017]
- 0.00286 s-1 for NAD+ (pH and temperature not specified in the publication, mutant enzyme I192V); Saccharolobus solfataricus [Nowak 2017]
- 0.00303 s-1 for 1-phenethyl-1,4-dihydropyridine-3-carboxamide (pH and temperature not specified in the publication, mutant enzyme I192T); Saccharolobus solfataricus [Nowak 2017]
- 0.00396 s-1 for 1-phenethyl-1,4-dihydropyridine-3-carboxamide (pH and temperature not specified in the publication, wild-type enzyme); Saccharolobus solfataricus [Nowak 2017]
- 0.00398 s-1 for 1-phenethyl-1,4-dihydropyridine-3-carboxamide (pH and temperature not specified in the publication, mutant enzyme I192V); Saccharolobus solfataricus [Nowak 2017]
- 0.00442 s-1 for 1-phenethyl-1,4-dihydropyridine-3-carboxamide (pH and temperature not specified in the publication, mutant enzyme V306I); Saccharolobus solfataricus [Nowak 2017]
- 0.00678 s-1 for NAD+ (pH and temperature not specified in the publication, wild-type enzyme); Saccharolobus solfataricus [Nowak 2017]
- 0.00697 s-1 for 1-(3-phenylpropyl)-1,4-dihydropyridine-3-carboxamide (pH and temperature not specified in the publication, mutant enzyme I192T/V306I); Saccharolobus solfataricus [Nowak 2017]
- 0.00838 s-1 for NAD+ (pH and temperature not specified in the publication, mutant enzyme V306I); Saccharolobus solfataricus [Nowak 2017]
- 0.009 s-1 for 1-benzyl-3-carbamoylpyridin-1-ium chloride (pH and temperature not specified in the publication, mutant enzyme I192T/V306I); Saccharolobus solfataricus [Nowak 2017]
- 0.042 s-1 for 1-phenethyl-1,4-dihydropyridine-3-carboxamide (pH and temperature not specified in the publication, mutant enzyme I192T/V306I); Saccharolobus solfataricus [Nowak 2017]
- 1.5 s-1 for D-glucose 6-phosphate; Bos taurus [Tranulis 1994]
- 1.5 s-1 for D-glucose 6-phosphate (coenzyme NADP+); Oncorhynchus mykiss [Tranulis 1994]
- 1.6 s-1 for D-glucose 6-phosphate (coenzyme NAD+); Bos taurus [Tranulis 1994]
- 105.4 s-1 for NAD+ (cosubstrate D-glucose, 80°C, pH not specified in the publication); Saccharolobus solfataricus [Haferkamp 2011b]
- 11.1 s-1 for D-glucose (coenzyme NAD+); Oncorhynchus mykiss [Tranulis 1994]
- 112 s-1 for D-glucose (pH 7.0, 30°C, mutant enzyme Q252L/E170K/S100P/K166R/V72I); Priestia megaterium [Qian 2020]
- 114 s-1 for beta-D-glucose (E96G mutant, coenzyme NAD+); Priestia megaterium [Yamamot 1990]
- 114 s-1 for NAD+ (E96G mutant); Priestia megaterium [Yamamot 1990]
- 115 s-1 for NAD+ (pH 8.0, 25°C); Lysinibacillus sphaericus [Ding 2010]
- 115 s-1 for NAD+ (wild type enzyme, at pH 8.0 and 25°C); Lysinibacillus sphaericus [Ding 2013]
- 119 s-1 for D-glucose (pH 7.0, 30°C, mutant enzyme Q252L/E170K/S100P/K166R/V72I/K137R); Priestia megaterium [Qian 2020]
- 12 s-1 for D-xylose (mutant enzyme T41V, NAD+ as cofactor); Saccharolobus solfataricus [Milburn 2006]
- 12.7 s-1 for D-glucose 6-phosphate (coenzyme NADP+); Oncorhynchus mykiss [Tranulis 1994]
- 120 s-1 for beta-D-glucose (pH 8.0, 30°C, coenzyme NADP+, isoenzyme GlcDH I); Priestia megaterium [Nagao 1992]
- 130 s-1 for NADP+ (mutant enzyme DS255, at pH 8.0 and 25°C); Lysinibacillus sphaericus [Ding 2013]
- 14 s-1 for beta-D-glucose (mutant enzyme T41A, NADP+ as cofactor); Saccharolobus solfataricus [Milburn 2006]
- 14.2 s-1 for D-glucose 6-phosphate (coenzyme NAD+); Oncorhynchus mykiss [Tranulis 1994]
- 14.7 s-1 for D-glucose (coenzyme NADP+); Oncorhynchus mykiss [Tranulis 1994]
- 140 s-1 for beta-D-glucose (pH 8.0, 30°C, coenzyme NADP+, isoenzyme GlcDH II); Priestia megaterium [Nagao 1992]
- 18 s-1 for beta-D-glucose (E96K mutant, coenzyme NADP+); Priestia megaterium [Yamamot 1990]
- 18 s-1 for NADP+ (E96K mutant); Priestia megaterium [Yamamot 1990]
- 180 s-1 for NAD+ (mutant enzyme DS255, at pH 8.0 and 25°C); Lysinibacillus sphaericus [Ding 2013]
- 186 s-1 for beta-D-glucose (Y253C mutant, coenzyme NADP+); Priestia megaterium [Yamamot 1990]
- 186 s-1 for NADP+ (Y253C mutant); Priestia megaterium [Yamamot 1990]
- 19.34 s-1 for beta-D-glucose (pH 6.5, 70°C, cosubstrate: NADP+); Saccharolobus solfataricus [Haferkamp 2011a]
- 19.34 s-1 for D-glucose (cosubstrate NADP+, 70°C, pH not specified in the publication); Saccharolobus solfataricus [Haferkamp 2011b]
- 190 s-1 for beta-D-glucose (pH 8.0, 30°C, coenzyme NAD+, isoenzymes GlcDH I and GlcDH II); Priestia megaterium [Nagao 1992]
- 190 s-1 for D-glucose (isozyme GlcDH-I); Priestia megaterium [Mitamura 1989]
- 190 s-1 for D-glucose (isozyme GlcDH-II); Priestia megaterium [Mitamura 1989]
- 200 s-1 for beta-D-glucose (Y253C mutant, coenzyme NAD+); Priestia megaterium [Yamamot 1990]
- 200 s-1 for NAD+ (Y253C mutant); Priestia megaterium [Yamamot 1990]
- 22 s-1 for beta-D-galactose (mutant enzyme T41A, NADP+ as cofactor); Saccharolobus solfataricus [Milburn 2006]
- 22 s-1 for D-xylose (mutant enzyme T41A, NADP+ as cofactor); Saccharolobus solfataricus [Milburn 2006]
- 23 s-1 for beta-D-glucose (E96K mutant, coenzyme NAD+); Priestia megaterium [Yamamot 1990]
- 23 s-1 for NAD+ (E96K mutant); Priestia megaterium [Yamamot 1990]
- 26.74 s-1 for NADP+ (cosubstrate D-glucose, 65°C, pH not specified in the publication); Saccharolobus solfataricus [Haferkamp 2011b]
- 260 s-1 for beta-D-glucose (wild type, coenzyme NADP+); Priestia megaterium [Yamamot 1990]
- 260 s-1 for NADP+ (wild type); Priestia megaterium [Yamamot 1990]
- 28.52 s-1 for NADP+ (cosubstrate D-glucose, 70°C, pH not specified in the publication); Saccharolobus solfataricus [Haferkamp 2011b]
- 300 s-1 for beta-D-glucose (Q252L mutant, coenzyme NADP+); Priestia megaterium [Yamamot 1990]
- 300 s-1 for NADP+ (Q252L mutant); Priestia megaterium [Yamamot 1990]
- 317 s-1 for beta-D-glucose (mutant Q252L, pH 8.0, 25°C); Priestia megaterium [Baik 2003]
- 317 s-1 for D-glucose (apparent value, mutant enzyme Q252L, in 50 mM Tris-HCl buffer (pH 8.0), at 25°C); Priestia megaterium [Baik 2005]
- 334 s-1 for beta-D-glucose (mutant Q252L/E170K, pH 8.0, 25°C); Priestia megaterium [Baik 2003]
- 334 s-1 for D-glucose (apparent value, mutant enzyme Q252L/E170K, in 50 mM Tris-HCl buffer (pH 8.0), at 25°C); Priestia megaterium [Baik 2005]
- 352 s-1 for D-glucose (apparent value, mutant enzyme E170K, in 50 mM Tris-HCl buffer (pH 8.0), at 25°C); Priestia megaterium [Baik 2005]
- 37 s-1 for beta-D-galactose (wild type enzyme, NADP+ as cofactor); Saccharolobus solfataricus [Milburn 2006]
- 37.4 s-1 for NADP+ (with beta-D-galactose, pH 7.5, 70°C); Saccharolobus solfataricus [Lamble 2003]
- 39 s-1 for beta-D-glucose (mutant enzyme T41A, NAD+ as cofactor); Saccharolobus solfataricus [Milburn 2006]
- 390 s-1 for beta-D-glucose (wild type, coenzyme NAD+); Priestia megaterium [Yamamot 1990]
- 390 s-1 for D-glucose (isozyme GlcDH-IWG3); Priestia megaterium [Mitamura 1989]
- 390 s-1 for NAD+ (wild type, coenzyme NAD+); Priestia megaterium [Yamamot 1990]
- 395 s-1 for beta-D-glucose (wild-type enzyme, pH 8.0, 25°C); Priestia megaterium [Baik 2003]
- 395 s-1 for D-glucose (apparent value, wild type enzyme, in 50 mM Tris-HCl buffer (pH 8.0), at 25°C); Priestia megaterium [Baik 2005]
- 4 s-1 for beta-D-glucose (mutant enzyme T41V, NADP+ as cofactor); Saccharolobus solfataricus [Milburn 2006]
- 41 s-1 for D-glucose (coenzyme NADP+); Bos taurus [Tranulis 1994]
- 420 s-1 for beta-D-glucose (pH 8.0, 30°C, coenzyme NAD+, isoenzyme GlcDH IV); Priestia megaterium [Nagao 1992]
- 430 s-1 for beta-D-glucose (pH 8.0, 30°C, coenzyme NAD+, isoenzyme GlcDH III); Priestia megaterium [Nagao 1992]
- 44 s-1 for D-xylose (wild type enzyme, NADP+ as cofactor); Saccharolobus solfataricus [Milburn 2006]
- 44.17 s-1 for NADP+ (cosubstrate D-glucose, 80°C, pH not specified in the publication); Saccharolobus solfataricus [Haferkamp 2011b]
- 45.9 s-1 for D-glucose (coenzyme NAD+); Bos taurus [Tranulis 1994]
- 462 s-1 for beta-D-glucose (pH 8.0, 30°C, coenzyme NADP, isoenzyme GlcDH IV); Priestia megaterium [Nagao 1992]
- 47.7 s-1 for NADP+ (with beta-D-glucose, pH 7.5, 70°C); Saccharolobus solfataricus [Lamble 2003]
- 48 s-1 for beta-D-glucose (wild type enzyme, NADP+ as cofactor); Saccharolobus solfataricus [Milburn 2006]
- 521000 s-1 for NAD+ (at pH 8.0 and 25°C); Bacillus subtilis [Gao 2016]
- 54.47 s-1 for NAD+ (cosubstrate D-glucose, 65°C, pH not specified in the publication); Saccharolobus solfataricus [Haferkamp 2011b]
- 56 s-1 for beta-D-galactose (mutant enzyme T41A, NAD+ as cofactor); Saccharolobus solfataricus [Milburn 2006]
- 6 s-1 for beta-D-glucose (mutant enzyme T41V, NAD+ as cofactor); Saccharolobus solfataricus [Milburn 2006]
- 61 s-1 for beta-D-galactose (wild type enzyme, NAD+ as cofactor); Saccharolobus solfataricus [Milburn 2006]
- 61 s-1 for D-xylose (wild type enzyme, NAD+ as cofactor); Saccharolobus solfataricus [Milburn 2006]
- 61.3 s-1 for NAD+ (with beta-D-galactose, pH 7.5, 70°C); Saccharolobus solfataricus [Lamble 2003]
- 68.23 s-1 for beta-D-glucose (pH 6.5, 70°C, cosubstrate: NAD+); Saccharolobus solfataricus [Haferkamp 2011a]
- 68.23 s-1 for D-glucose (cosubstrate NAD+, 70°C, pH not specified in the publication); Saccharolobus solfataricus [Haferkamp 2011b]
- 7 s-1 for beta-D-galactose (mutant enzyme T41V, NADP+ as cofactor); Saccharolobus solfataricus [Milburn 2006]
- 7 s-1 for D-xylose (mutant enzyme T41V, NADP+ as cofactor); Saccharolobus solfataricus [Milburn 2006]
- 70 s-1 for D-glucose (at pH 8.0 and 37°C); Bacillus amyloliquefaciens [Pongtharangkul 2015]
- 70.49 s-1 for NAD+ (cosubstrate D-glucose, 70°C, pH not specified in the publication); Saccharolobus solfataricus [Haferkamp 2011b]
- 73.96 s-1 for NADP+ (pH 8.0, 25°C); Bacillus sp. (in: Bacteria) [Ding 2017]
- 74.9 s-1 for NAD+ (with beta-D-glucose, pH 7.5, 70°C); Saccharolobus solfataricus [Lamble 2003]
- 75 s-1 for beta-D-glucose (wild type enzyme, NAD+ as cofactor); Saccharolobus solfataricus [Milburn 2006]
- 8 s-1 for beta-D-galactose (mutant enzyme T41V, NAD+ as cofactor); Saccharolobus solfataricus [Milburn 2006]
- 802 s-1 for beta-D-glucose (pH 8.0, 30°C, coenzyme NADP+, isoenzyme GlcDH III); Priestia megaterium [Nagao 1992]
- 81 s-1 for D-xylose (mutant enzyme T41A, NAD+ as cofactor); Saccharolobus solfataricus [Milburn 2006]
- 81.9 s-1 for D-glucose (pH 7.0, 30°C, mutant enzyme Q252L/E170K/K166R); Priestia megaterium [Qian 2020]
- 82.4 s-1 for D-glucose (pH 7.0, 30°C, mutant enzyme Q252L/E170K/S100P/K166R/K137R); Priestia megaterium [Qian 2020]
- 82.6 s-1 for D-glucose (pH 7.0, 30°C, mutant enzyme Q252L/E170K/S100P); Priestia megaterium [Qian 2020]
- 84.4 s-1 for D-glucose (pH 7.0, 30°C, mutant enzyme Q252L/E170K); Priestia megaterium [Qian 2020]
- 84.52 s-1 for NAD+ (pH 8.0, 25°C); Bacillus sp. (in: Bacteria) [Ding 2017]
- 87.84 s-1 for D-glucose (pH 8.0, 25°C); Bacillus sp. (in: Bacteria) [Ding 2017]
- 89.6 s-1 for D-glucose (pH 7.0, 30°C, mutant enzyme Q252L/E170K/S100P/K166R); Priestia megaterium [Qian 2020]
- 92 s-1 for beta-D-glucose (E96G mutant, coenzyme NADP+); Priestia megaterium [Yamamot 1990]
- 92 s-1 for NADP+ (E96G mutant); Priestia megaterium [Yamamot 1990]
- 93 s-1 for NAD+ (pH 8.0, 25°C); Lysinibacillus sphaericus [Ding 2010]
- 93 s-1 for NADP+ (pH 8.0, 25°C); Lysinibacillus sphaericus [Ding 2010]
- 93 s-1 for NADP+ (wild type enzyme, at pH 8.0 and 25°C); Lysinibacillus sphaericus [Ding 2013]
- 97 s-1 for beta-D-glucose (E96A mutant, coenzyme NAD+); Priestia megaterium [Yamamot 1990]
- 97 s-1 for NAD+ (E96A mutant); Priestia megaterium [Yamamot 1990]
- 98 s-1 for beta-D-glucose (E96A mutant, coenzyme NADP+); Priestia megaterium [Yamamot 1990]
- 98 s-1 for NADP+ (E96A mutant); Priestia megaterium [Yamamot 1990]

References:
[Adachi 1980] Adachi, O.; Matsushita, K.; Shinagawa, E.; Ameyama, M. Crystallization and characterization of NADP-dependent D-glucose dehydrogenase from Gluconobacter suboxydans (1980), Agric. Biol. Chem., 44, 301-308.
[Bhaumik 1999] Bhaumik, S.R.; Sonawat, H.M. Kinetic mechanism of glucose dehydrogenase from Halobacterium salinarum (1999), Indian J. Biochem. Biophys., 36, 143-149.
[Siebers 1997] Siebers, B.; Wendisch, V.F.; Hensel, R. Carbohydrate metabolism in thermoproteus tenax: in vivo utilization of the non-phosphorylative Entner-Doudoroff pathway and characterization of its first enzyme, glucose dehydrogenase (1997), Arch. Microbiol., 168, 120-127.
[Tranulis 1994] Tranulis, M.A.; Christophersen, B.; Borrebaek, B. Glucose dehydrogenase in beef (Bos taurus) and rainbow trout (Oncorhynchus mykiss) liver: a comparative study (1994), Comp. Biochem. Physiol. B, 109, 427-435.
[Nagao 1992] Nagao, T.; Mitamura, T.; Wang, X.H.; Negoro, S.; Yomo, T.; Urabe, I.; Okada, H. Cloning, nucleotide sequences, and enzymatic properties of glucose dehydrogenase isoenzymes from Bacillus megaterium IAM1030 (1992), J. Bacteriol., 174, 5013-5020.
[Hilt 1991] Hilt, W.; Pfleidere, G.; Fortnagel, P. Glucose dehydrogenase from Bacillus subtilis expressed in Escherichia coli I: purification, characterization and comparison with glucose dehydrogenase from Bacillus megaterium (1991), Biochim. Biophys. Acta, 1076, 298-304.
[Yamamot 1990] Yamamot, K.; Nagao, T.; Makino, Y.; Urabe, I.; Okada, H. Characterization of mutant glucose dehydrogenase with increasing stability (1990), Ann. N. Y. Acad. Sci., 613, 362-365.
[Carper 1988] Carper, W.R.; Groutas, W.C.; Coffin, D.B. Affinity chromatography of glucose dehydrogenase (1988), Experientia, 44, 29-32.
[Hönes 1987] Hönes, J.; Jany, K.D.; Pfleiderer, G.; Wagner, A.F.V. An integrated prediction of secondary, tertiary and quarternary structure of glucose dehydrogenase (1987), FEBS Lett., 212, 193-198.
[Giardina 1986] Giardina, P.; DeBasia, M.G.; DeRosa, M.; Gambacort, A.; Buonocore, V. Glucose dehydrogenase from the thermoacidophilic archaebacterium Sulfolobus solfataricus (1986), Biochem. J., 239, 517-522.
[Ramaley 1983] Ramaley, R.F.; Vasantha, N. Glycerol protection and purification of Bacillus subtilis glucose dehydrogenase (1983), J. Biol. Chem., 258, 12558-12565.
[Adachi 1982] Adachi, O.; Ameyama, M. D-glucose dehydrogenase from Gluconobacter suboxydans (1982), Methods Enzymol., 89, 159-163.
[Kobayashi 1982] Kobayashi, Y.; Ueyama, H.; Horikoshi, K. Comparative studies of NAD+-dependent maltose dehydrogenase and D-glucose dehydrogenase produced by two strains of alkalophilic Corynebacterium species (1982), Agric. Biol. Chem., 46, 2139-2142.
[Campbell 1982] Campbell, D.P.; Carper, W.R.; Thompson, R.E. Bovine liver glucose dehydrogenase: isolation and characterization (1982), Arch. Biochem. Biophys., 215, 289-301.
[Kobayashi 1980b] Kobayashi, Y.; Horikoshi, K. Purification and properties of NAD-dependent D-glucose dehydrogenase produced by alkalophilic Crynebacterium sp. No. 93-1 (1980), Agric. Biol. Chem., 44, 2261-2269.
[Yokota 1979] Yokota, A.; Sasajima, K.; Yoneda, M. Reactivation of inactivated D-glucose dehydrogenase of a Bacillus species by pyridine and adenine nucleotides (1979), Agric. Biol. Chem., 43, 271-278.
[Fujita 1977] Fujita, Y.; Ramaley, R.; Freese, E. Location and properties of glucose dehydrogenase in sporulating cells and spores of Bacillus subtilis (1977), J. Bacteriol., 132, 282-293.
[Pauly 1975] Pauly, H.E.; Pfleiderer, G. D-Glucose dehydrogenase from Bacillus megaterium M1286: purification, properties and structure (1975), Hoppe-Seyler's Z. Physiol. Chem., 356, 1613-1623.
[Shatton 1971] Shatton, J.B.; Halver, J.E.; Weinhouse, S. Glucose (hexose 6-phosphate) dehydrogenase in liver of rainbow trout (1971), J. Biol. Chem., 246, 4878-4885.
[Thompson 1970] Thompson, R.E.; Carper, W.R. Glucose dehydrogenase from pig liver. I. Isolation and purification (1970), Biochim. Biophys. Acta, 198, 397-406.
[Baik 2003] Baik, S.H.; Ide, T.; Yoshida, H.; Kagami, O.; Harayama, S. Significantly enhanced stability of glucose dehydrogenase by directed evolution (2003), Appl. Microbiol. Biotechnol., 61, 329-335.
[Inose 2003] Inose, K.; Fujikawa, M.; Yamazaki, T.; Kojima, K.; Sode, K. Cloning and expression of the gene encoding catalytic subunit of thermostable glucose dehydrogenase from Burkholderia cepacia in Escherichia coli (2003), Biochim. Biophys. Acta, 1645, 133-138.
[Lamble 2003] Lamble, H.J.; Heyer, N.I.; Bull, S.D.; Hough, D.W.; Danson, M.J. Metabolic pathway promiscuity in the archaeon Sulfolobus solfataricus revealed by studies on glucose dehydrogenase and 2-keto-3-deoxygluconate aldolase (2003), J. Biol. Chem., 278, 34066-34072.
[Milburn 2006] Milburn, C.C.; Lamble, H.J.; Theodossis, A.; Bull, S.D.; Hough, D.W.; Danson, M.J.; Taylor, G.L. The structural basis of substrate promiscuity in glucose dehydrogenase from the hyperthermophilic archaeon Sulfolobus solfataricus (2006), J. Biol. Chem., 281, 14796-14804.
[Baik 2005] Baik, S.H.; Michel, F.; Aghajari, N.; Haser, R.; Harayama, S. Cooperative effect of two surface amino acid mutations (Q252L and E170K) in glucose dehydrogenase from Bacillus megaterium IWG3 on stabilization of its oligomeric state (2005), Appl. Environ. Microbiol., 71, 3285-3293.
[Mitamura 1989] Mitamura, T.; Urabe, I.; Okada, H. Enzymatic properties of isozymes and variants of glucose dehydrogenase from Bacillus megaterium (1989), Eur. J. Biochem., 186, 389-393.
[Ding 2010] Ding, H.T.; Du, Y.Q.; Liu, D.F.; Li, Z.L.; Chen, X.J.; Zhao, Y.H. Cloning and expression in E. coli of an organic solvent-tolerant and alkali-resistant glucose 1-dehydrogenase from Lysinibacillus sphaericus G10 (2010), Biores. Technol., 102, 1528-1536.
[Haferkamp 2011a] Haferkamp, P.; Kutschki, S.; Treichel, J.; Hemeda, H.; Sewczyk, K.; Hoffmann, D.; Zaparty, M.; Siebers, B. An additional glucose dehydrogenase from Sulfolobus solfataricus: fine-tuning of sugar degradation? (2011), Biochem. Soc. Trans., 39, 77-81.
[Nishioka 2012] Nishioka, T.; Yasutake, Y.; Nishiya, Y.; Tamura, T. Structure-guided mutagenesis for the improvement of substrate specificity of Bacillus megaterium glucose 1-dehydrogenase IV (2012), FEBS J., 279, 3264-3275.
[Haferkamp 2011b] Haferkamp, P. Biochemical studies of enzymes involved in glycolysis of the thermoacidophilic crenarchaeon Sulfolobus solfataricus (2011), PH. D. Thesis Universität Duisburg-Essen, 2011, 0000.
[Pongtharangkul 2015] Pongtharangkul, T.; Chuekitkumchorn, P.; Suwanampa, N.; Payongsri, P.; Honda, K.; Panbangred, W. Kinetic properties and stability of glucose dehydrogenase from Bacillus amyloliquefaciens SB5 and its potential for cofactor regeneration (2015), AMB Express, 5, 68.
[Gao 2016] Gao, F.; Ding, H.; Xu, X.; Zhao, Y. A self-sufficient system for removal of synthetic dye by coupling of spore-displayed triphenylmethane reductase and glucose 1-dehydrogenase (2016), Environ. Sci. Pollut. Res. Int., 23, 21319-21326.
[Ding 2013] Ding, H.; Gao, F.; Liu, D.; Li, Z.; Xu, X.; Wu, M.; Zhao, Y. Significant improvement of thermal stability of glucose 1-dehydrogenase by introducing disulfide bonds at the tetramer interface (2013), Enzyme Microb. Technol., 53, 365-372.
[Nowak 2017] Nowak, C.; Pick, A.; Lommes, P.; Sieber, V. Enzymatic reduction of nicotinamide biomimetic cofactors using an engineered glucose dehydrogenase providing a regeneration system for artificial cofactors (2017), ACS Catal., 7, 5202-5208 .
[Qian 2020] Qian, W.; Ou, L.; Li, C.; Pan, J.; Xu, J.; Chen, Q.; Zheng, G. Evolution of glucose dehydrogenase for cofactor regeneration in bioredox processes with denaturing agents (2020), ChemBioChem, 21, 2680-2688 .
[Ding 2017] Ding, H.; Gao, F.; Yu, Y.; Chen, B. Biochemical and computational insights on a novel acid-resistant and thermal-stable glucose 1-dehydrogenase (2017), Int. J. Mol. Sci., 18, 1198 .